Disease: Hypotrichosis and recurrent skin vesicles
KEGG disease H00782
Category: Skin disease

Hypotrichosis and recurrent skin vesicles (HYPTSV) is a condition with sparse and fragile hair on scalp and vesicles on the skin over the body. Desmocollin 3, a transmembrane component of desmosomes, is associated with the disease.

Genes:
DSC3 (desmocollin 3)

Pathways:
Cadherin signaling (hsa04519)

Networks:
Cadherin signaling (nt06549)

Classification:
Human diseases in ICD-11 classification > 14 Diseases of the skin > Genetic or developmental disorders affecting the skin > EC21  Genetic defects of hair or hair growth
Pathway-based classification of diseases > Cellular processes > nt06549  Cadherin signaling

Cross-references:
ICD-11: EC21.3
MeSH: C567751
OMIM: 613102

References:
Ayub M et al. A homozygous nonsense mutation in the human desmocollin-3 (DSC3) gene underlies hereditary hypotrichosis and recurrent skin vesicles. Am J Hum Genet 85:515-20 (2009) doi:10.1016/j.ajhg.2009.08.015
Payne AS. No evidence of skin blisters with human desmocollin-3 gene mutation. Am J Hum Genet 86:292; author reply 292 (2010) doi:10.1016/j.ajhg.2009.09.021
